Type: protein
Organism: Homo sapiens

Curated causal relations that act on it:
- CDX2 (Homeobox protein CDX-2) increases the expression of [this protein] by transcriptional regulation.
  Evidence (PMID 17182120; Chlorocebus aethiops, COS cell): The transcription of human [this protein] reporter genes was significantly up-regulated by the transient overexpression of CDX2 in COS-7 cells and AGS gastric cells.

Regulated entity: TFF3
Identifier: Q07654
Protein name: Trefoil factor 3